Pathway figure: Prognostic role of coagulation markers in the progression and metastasis of laryngeal squamous cell carcinoma
Paper: The prognostic role of coagulation markers in the progression and metastasis of laryngeal squamous cell carcinoma. Qiongling Huang, et al. BMC Cancer. 2023;23:901. PMC10519099, F3

Caption: Mechanism of coagulation index in LSCC. Tumor cells invade the surrounding tissue of the primary tumor cells, enter the blood system and are transported to other organs to form metastases. The interaction between tumor cells and platelets allows them to migrate from the primary site to form metastasis, and platelets accumulate around cancer cells to protect them and form immune escape. Fib also promotes platelet aggregation and adhesion around tumor cells to protect them from immune cells. VEGF-A is secreted by tumor cells, indirectly promotes coagulation and changes the coagulation properties of endothelial cells. VEGF-A binds to Fib, promotes angiogenesis in cancer tissues and leads to cancer growth and metastasis. Platelets significantly increased with the stimulation of VEGF-A, ROS and IL-6. The combination of ROS and RNS and the combination of IL-6 and JAK induce DNA damage leading to genetic instability through the STAT-3 pathway, promote cancer cell proliferation and angiogenesis. VEGF-A: vascular endothelial growth factor-A, Fib: fibrinogen, RNS: reactive nitrogen species, ROS: reactive oxygen species, LSCC: laryngeal squamous cell carcinoma, IL-6: interleukin-6, JAK: janus kinase, STAT-3: signal transducer and activator of transcription-3
